Procollagen-lysine,2-oxoglutarate 5-dioxygenase 3 (gene PLOD3, UniProt O60568, HMDBP00462, locus 7q22); also called LH3, Lysyl hydroxylase 3

Organism: Homo sapiens
EC: 1.14.11.4, 2.4.1.50, 2.4.1.66
Location: Peripheral membrane protein; Lumenal side; Rough endoplasmic reticulum membrane
General function: Involved in oxidoreductase activity
Specific function: Forms hydroxylysine residues in -Xaa-Lys-Gly- sequences in collagens. These hydroxylysines serve as sites of attachment for carbohydrate units and are essential for the stability of the intermolecular collagen cross-links.
Domains: 2OG-FeII_Oxy (PF03171)

Reactions
L-lysine-[procollagen] + Oxoglutaric acid + Oxygen = (2S,5R)-5-hydroxy-L-lysine-[procollagen] + Succinic acid + CO(2) (experimental data)
Protein lysine + Oxoglutaric acid + Oxygen = Procollagen 5-hydroxy-L-lysine + Succinic acid + Carbon dioxide + Water (experimental data; R03376)
Uridine diphosphategalactose + Procollagen 5-hydroxy-L-lysine = Uridine 5'-diphosphate + 5-(D-Galactosyloxy)-L-lysine-procollagen (experimental data; R03380)
Uridine diphosphate glucose + 5-(D-Galactosyloxy)-L-lysine-procollagen = Uridine 5'-diphosphate + 1,2-D-Glucosyl-5-D-(galactosyloxy)-L-lysine-procollagen (experimental data; R04491)

Pathways
Lysine degradation (map00310); Other types of O-glycan biosynthesis (map00514)

Associated metabolites
Fe2+; Ascorbic acid (PMID 6325436, 17139284, 17016423); Succinic acid (PMID 17139284, 17016423); L-Lysine; Oxoglutaric acid; 5-Hydroxylysine; Oxygen; Carbon dioxide; Water; Uridine diphosphategalactose; Uridine 5'-diphosphate; Uridine diphosphate glucose; beta-D-galactosyl

Gene Ontology
Biological process: cellular protein modification process; neural tube development; in utero embryonic development; cellular response to hormone stimulus; collagen fibril organization; extracellular matrix organization; vasodilation; protein localization; basement membrane assembly; endothelial cell morphogenesis; epidermis morphogenesis; lung morphogenesis
Cellular component: endoplasmic reticulum membrane; rough endoplasmic reticulum membrane
Component: organelle; membrane-bounded organelle; intracellular membrane-bounded organelle; endoplasmic reticulum
Function: ion binding; cation binding; metal ion binding; binding; catalytic activity; transition metal ion binding; vitamin binding; oxidoreductase activity; iron ion binding; oxidoreductase activity, acting on paired donors, with incorporation or reduction of molecular oxygen; oxidoreductase activity, acting on paired donors, with incorporation or reduction of molecular oxygen, 2-oxoglutarate as one donor, and incorporation of one atom each of oxygen into both donors; l-ascorbic acid binding; peptidyl-lysine 5-dioxygenase activity; procollagen-lysine 5-dioxygenase activity
Molecular function: iron ion binding; oxidoreductase activity, acting on single donors with incorporation of molecular oxygen, incorporation of two atoms of oxygen; L-ascorbic acid binding; procollagen galactosyltransferase activity; procollagen-lysine 5-dioxygenase activity; procollagen glucosyltransferase activity
Process: metabolic process; oxidation reduction

References
PMID 14702039, PMID 15489334, PMID 12853948, PMID 9582318, PMID 9724729, PMID 10686427, PMID 18834968